2-Undecylpyrrole
KEGG compound C21574

Properties:
- Formula: C15H27N
- Exact mass: 221.2144
- Mol weight: 221.38

Reactions:
- 4-Keto-2-undecylpyrroline + NADPH + H+ <=> 2-Undecylpyrrole + NADP+ + H2O (R11663)
- 4-Keto-2-undecylpyrroline + NADH + H+ <=> 2-Undecylpyrrole + NAD+ + H2O (R11666)
- 4-Methoxy-2,2'-bipyrrole-5-carbaldehyde + 2-Undecylpyrrole + ATP <=> Undecylprodigiosin + ADP + Orthophosphate (R11673)

Pathways:
- Prodigiosin biosynthesis (map00333)
- Metabolic pathways (map01100)
- Biosynthesis of secondary metabolites (map01110)

Modules:
- Undecylprodigiosin biosynthesis, L-proline => undecylprodigiosin (M00838)

Cross-references:
- PubChem: 340076555
